Pathway figure: EvgA-YdeO-GadE branched pathway regulating glutamate-dependent AR
Paper: Characterization of EvgAS-YdeO-GadE Branched Regulatory Circuit Governing Glutamate-Dependent Acid Resistance in Escherichia coli. Zhuo Ma, et al. J Bacteriol. 2004 Nov;186(21):7378-7389. PMC523220, F10

Caption: EvgA-YdeO-GadE branched pathway regulating glutamate-dependent AR. See text for details.
